Pathway figure: Transcriptomic Analysis Suggests a Coordinated Regulation of Carotenoid Metabolism in Ripening Chili Pepper (Capsicum annuum var. conoides) Fruits
Paper: Transcriptomic Analysis Suggests a Coordinated Regulation of Carotenoid Metabolism in Ripening Chili Pepper (Capsicum annuum var. conoides) Fruits. Shuyan Song, et al. Antioxidants (Basel). 2022 Nov;11(11):2245. PMC9686772, F1
Possible Homo sapiens genes, matched automatically to the figure's text: CCS

Caption: Carotenoid biosynthetic pathway. Enzymes are in bold face. Abbreviations for enzymes and substrates are: BCH, β-carotene hydroxylase; CCS, capsanthin/capsorubin synthase; CRTISO, carotene isomerase; CYP, cytochrome P450; DMAPP, dimethylallyl diphosphate; GGPP, geranylgeranyl diphosphate; GGPPS, GGPP synthase; IPP, isopentenyl diphosphate; LCYB, lycopene β-cyclase; LCYE, lycopene ε-cyclase; NSY, neoxanthin synthase; PDS, phytoene desaturase; PSY, phytoene synthase; VDE, violaxanthin de-epoxidase; ZEP, zeaxanthin epoxidase; ZDS, ζ-carotene desaturase; and Z-ISO, ζ-carotene isomerase. Pigments analyzed in this study are indicated: the β,β-branch and β, ε-branch carotenoids are boxed in yellow and orange, respectively; capsanthin and capsorubin are boxed in red; and chlorophylls are boxed in green. Question mark and dashed arrow indicate that the conversion of violaxanthin to neoxanthin in chili pepper was catalyzed by a presumed NSY.
